MNXR123177: uptake hydrogenase[ambiguous]

Reaction: H2 (MNXM1108018) + Acceptor (MNXM8975) = a reduced two electron carrier (MNXM36)
Not balanced or not checked.
Compounds:
- H2 (MNXM1108018; chebi:18276), H2, charge 0, SMILES [H][H]
- Acceptor (MNXM8975; keggC:C00028)
- a reduced two electron carrier (MNXM36; metacycM:Donor-H2), H4*, charge 0, SMILES [H][*]([H])([H])[H]
EC numbers: 1.12.99.6 (hydrogenase (acceptor))

The same reaction in each source database:
- MetaCyc RXN0-4141: H2 + an oxidized electron carrier <=> a reduced two electron carrier
- ModelSEED rxn26071 (uptake hydrogenase[ambiguous]; H2 producing hydrogenase[ambiguous]; RXN0-4141.c; hydrogen-lyase[ambiguous]; hydrogen:(acceptor) oxidoreductase; hydrogen:acceptor oxidoreductase; hydrogenase (acceptor); hydrogenlyase[ambiguous]): H2 + Acceptor = Donor-H2
- ModelSEED rxn26072 (uptake hydrogenase[ambiguous]; H2 producing hydrogenase[ambiguous]; RXN0-4141.p; hydrogen-lyase[ambiguous]; hydrogen:(acceptor) oxidoreductase; hydrogen:acceptor oxidoreductase; hydrogenase (acceptor); hydrogenlyase[ambiguous]): H2 + Acceptor = Donor-H2
